dihydroceramide
Mus musculus, Comparative Toxicogenomics Database, MeSH C109343

Effects on cell and tissue processes:
- [[Dietary Fats results in increased susceptibility to A357300] which affects fatty acid metabolic process] which results in increased abundance of dihydroceramide, in Adipose Tissue, Brown (PMID 31048375)
- [[Dietary Fats results in increased susceptibility to CKD732] which affects fatty acid metabolic process] which results in increased abundance of dihydroceramide, in Adipose Tissue, Brown (PMID 31048375)
